# EGR2 (early growth response 2)

Organism: Homo sapiens
Source: CollecTRI
Content: signed transcription factor to target gene interactions collected from curated and text-mined resources

Activated targets (14):
- CBL (Cbl proto-oncogene): GEREDB; PMID 18198176
- CCL1 (C-C motif chemokine ligand 1): CytReg; PMID 23548837
- CDKN1A (cyclin dependent kinase inhibitor 1A): ExTRI, NTNU curated; PMID 16708405, 18779345
- CEBPB (CCAAT enhancer binding protein beta): ExTRI, NTNU curated, SIGNOR; PMID 16054051, 18396140, 23155406
- EPHA4 (EPH receptor A4): ExTRI, GEREDB, NTNU curated; PMID 24574009, 9425139
- GJB1 (gap junction protein beta 1): ExTRI, NTNU curated, TRRUST; PMID 11493034, 11734543, 12609493, 15470753
- HOXA2 (homeobox A2): GEREDB; PMID 11923201, 17897445, 8625806, 9256343
- HOXB2 (homeobox B2): ExTRI, GEREDB; PMID 11923201, 8019912, 8625806, 8895582, 9256343
- HOXB3 (homeobox B3): GEREDB; PMID 11923201
- IL4 (interleukin 4): CytReg; PMID 19915002
- LIF (LIF interleukin 6 family cytokine): CytReg, TRRUST; PMID 24007274
- MAPK8IP1 (mitogen-activated protein kinase 8 interacting protein 1): ExTRI, NTNU curated; PMID 14757751
- NAB2 (NGFI-A binding protein 2): ExTRI, GEREDB, NTNU curated, SIGNOR; PMID 18096076, 18203138, 19706684, 20506119, 9774344
- TAGLN (transgelin): ExTRI, NTNU curated; PMID 23751188

Repressed targets (6):
- TNFSF11 (TNF superfamily member 11): CytReg, ExTRI; PMID 22842221, 23548837
- GFI1 (growth factor independent 1 transcriptional repressor): SIGNOR; PMID 16923394
- FASLG (Fas ligand): ExTRI, GEREDB, TRRUST; PMID 10755616, 11397794, 11909874, 15173177, 19651900, 9915863
- IL6 (interleukin 6): CytReg, ExTRI, TRRUST; PMID 23203924, 24007274
- SCD5 (stearoyl-CoA desaturase 5): ExTRI, NTNU curated, TRRUST; PMID 22510410
- EGR1 (early growth response 1): ExTRI, GEREDB; PMID 18203138, 9915863

Targets with no sign in the literature, counted as activated by default (54):
- FST (follistatin): ExTRI; PMID 9256343
- IFNG (interferon gamma): ExTRI; PMID 18779345
- CYP19A1 (cytochrome P450 family 19 subfamily A member 1): ExTRI; PMID 23338760, 23485457
- CDKN1B (cyclin dependent kinase inhibitor 1B): ExTRI; PMID 16708405
- EBP (EBP cholestenol delta-isomerase): ExTRI; PMID 18396140
- CHD4 (chromodomain helicase DNA binding protein 4): ExTRI; PMID 22302795
- MIR17HG (miR-17-92a-1 cluster host gene): ExTRI; PMID 21897363
- GJB3 (gap junction protein beta 3): GEREDB; PMID 11921342
- RRAD (RRAD, Ras related glycolysis inhibitor and calcium channel regulator): ExTRI; PMID 18456662
- EGFR (epidermal growth factor receptor): ExTRI; PMID 23720781
- EGR2 (early growth response 2): ExTRI; PMID 18779345, 20506119
- MBP (myelin basic protein): ExTRI; PMID 19517016, 23874858, 7935840
- EGR3 (early growth response 3): ExTRI; PMID 20506119
- SERPINE2 (serpin family E member 2): ExTRI, NTNU curated; PMID 8268720
- IDO1 (indoleamine 2,3-dioxygenase 1): TRRUST; PMID 24007274
- TOP3A (DNA topoisomerase III alpha): ExTRI; PMID 9610618
- CCL2 (C-C motif chemokine ligand 2): ExTRI; PMID 1721529
- PLAC8 (placenta associated 8): ExTRI; PMID 23155406
- BTK (Bruton tyrosine kinase): ExTRI; PMID 11254710
- DEFB4B (defensin beta 4B): ExTRI; PMID 20554967
- MPZ (myelin protein zero): ExTRI, GEREDB, TRRUST; PMID 11746771, 16373334, 18634568, 19487693, 21179557, 23874858
- CISH (cytokine inducible SH2 containing protein): ExTRI; PMID 20506119
- COMMD7 (COMM domain containing 7): ExTRI; PMID 21908409
- NAB1 (NGFI-A binding protein 1): ExTRI; PMID 8668170
- MECP2 (methyl-CpG binding protein 2): ExTRI; PMID 19000991
- BGLAP (bone gamma-carboxyglutamate protein): ExTRI; PMID 15751078
- SLAMF6 (SLAM family member 6): ExTRI; PMID 23355739
- PMP22 (peripheral myelin protein 22): ExTRI, NTNU curated; PMID 21411665
- PER1 (period circadian regulator 1): ExTRI; PMID 17327493
- CDKN2A (cyclin dependent kinase inhibitor 2A): HTRI; PMID 19340300
- DHH (desert hedgehog signaling molecule): GEREDB; PMID 16923174
- TNF (tumor necrosis factor): ExTRI; PMID 23485457
- PTGS2 (prostaglandin-endoperoxide synthase 2): TRRUST; PMID 24007274
- IGF1 (insulin like growth factor 1): ExTRI; PMID 16373334
- LAT (linker for activation of T cells): ExTRI; PMID 9200069
- HCFC1 (host cell factor C1): ExTRI; PMID 17973254
- ERBB2 (erb-b2 receptor tyrosine kinase 2): ExTRI; PMID 17938205
- IL2RB (interleukin 2 receptor subunit beta): ExTRI; PMID 22306690
- IGF2 (insulin like growth factor 2): DoRothEA-A, ExTRI, GEREDB, HTRI, TRRUST; PMID 14699164, 9610618
- IL3 (interleukin 3): CytReg, ExTRI, GEREDB; PMID 8035792
- IGFBP5 (insulin like growth factor binding protein 5): ExTRI; PMID 16875803
- DDX20 (DEAD-box helicase 20): ExTRI; PMID 14699164
- FGF2 (fibroblast growth factor 2): ExTRI, GEREDB; PMID 9774344
- CNN1 (calponin 1): ExTRI; PMID 23751188
- ACVR1 (activin A receptor type 1): ExTRI; PMID 24047559
- CD44 (CD44 molecule (IN blood group)): ExTRI; PMID 18779345
- SOCS1 (suppressor of cytokine signaling 1): ExTRI; PMID 19877014
- DGUOK (deoxyguanosine kinase): ExTRI; PMID 23129747
- SOX10 (SRY-box transcription factor 10): ExTRI; PMID 17478888
- IL17A (interleukin 17A): ExTRI, NTNU curated; PMID 23203924
- JUN (Jun proto-oncogene, AP-1 transcription factor subunit): ExTRI; PMID 1427072, 2115122
- RET (ret proto-oncogene): ExTRI; PMID 22615490
- SDHC (succinate dehydrogenase complex subunit C): ExTRI; PMID 19487693
- ID2 (inhibitor of DNA binding 2): ExTRI; PMID 22842221
